Data on one enzyme class from the literature (BRENDA) (part 4 of 5)
Reaction: xylitol + NAD(P)+ = D-xylose + NAD(P)H + H+

Subunits:
- two SsXR polypeptide chains in an asymmetric unit form a dimer. SsXR generally separated into monomers in 50 and 100 mM NaCl and completely separated into monomers in150 mM NaCl, although it exists as dimers in the absence of NaCl. Based on these results, it is suggested that SsXR exists as a monomer under the physiological NaCl concentration and tends to form a dimer in the presence of low NaCl concentrations. Oligomer formation affects enzyme activity. The monomeric structure of SsXR is composed of 15 alpha-helices (alpha1-alpha15) and 10 beta-strands (beta1-beta10). The monomeric structure of SsXR consists of a core domain and two auxiliary regions (ARs), AR-I and AR-II. The core domain consists of 13 alpha-helices (alpha1-alpha10, alpha12-alpha13, and alpha15) and eight beta-strands (beta3-beta10) and forms a TIM-barrel motif. As the conventional TIM-barrel motif, in SsXR eight parallel beta-strands (beta3-beta10) are arranged in a cylindrical shape with eight surrounding alpha-helices (alpha1, alpha3, alpha5-alpha8, and alpha12-alpha13). Four alpha-helices (alpha2, alpha9-alpha10, and alpha15) are located at the back of the TIM-barrel motif and contribute to binding of the NADPH cofactor. AR-I is composed of two beta-strands (beta1-beta2) and is located on the opposite side of the TIM-barrel. AR-II consists of two alpha-helices (alpha11 and alpha14) and is positioned next to the alpha12 helix. As reported in other enzymes belonging to AKR families, four catalytic residues, Asp43, Tyr48, Lys77, and His110, are also conserved in the SsXR, and involved in the catalytic mechanism; Scheffersomyces stipitis [Son 2018]
- x * 33470, about, sequence calculation; Aspergillus niger [Terebieniec 2021]
- x * 35000, recombinant enzyme, SDS-PAGE; Rhizopus arrhizus [Jin 2019]
- x * 36300, calculated; Ogataea siamensis [Boontham 2014]
- x * 36600, calculated; Candida tropicalis [Chen 2009]
- x * 36700, calciulated; Kazachstania humilis [Sim 2013]
- x * 37000, SDS-PAGE; Candida tropicalis [Chen 2009]
- x * 37000, wild-type and mutant enzyme Y49F, SDS-PAGE; Saccharomyces cerevisiae [Jeong 2001]
- dimer; Debaryomyces nepalensis [Paidimuddala 2018]
- dimer (2 * 29000, SDS-PAGE); Neurospora crassa [Rawat 1996]
- dimer (2 * 36000, SDS-PAGE, 2 * 35823, MALDI-TOF); [Candida] intermedia [Mayr 2000]
- dimer (2 * 364978, D-xylose reductase 1, ion-spray mass spectrometry); Candida tropicalis [Yokoyama 1995]
- dimer (2 * 365540, D-xylose reductase 2, ion-spray mass spectrometry); Candida tropicalis [Yokoyama 1995]
- dimer (2 * 36724, calculated, 2 * 38000, SDS-PAGE); Rhizomucor pusillus [Komeda 2015]
- homodimer; Debaryomyces nepalensis [Malla 2020]
- monomer (x * 39200, recombinant enzyme, SDS-PAGE, x * 36740, sequence calculation); Thermomyces lanuginosus [Zhang 2019]
- monomer or dimer (x * 37500, about); Scheffersomyces stipitis [Son 2018]

Molecular weight:
- 29000 Da (2 * 29000, SDS-PAGE); Neurospora crassa [Rawat 1996]
- 36300 Da (x * 36300, calculated); Ogataea siamensis [Boontham 2014]
- 364978 Da (2 * 364978, D-xylose reductase 1, ion-spray mass spectrometry); Candida tropicalis [Yokoyama 1995]
- 365540 Da (2 * 365540, D-xylose reductase 2, ion-spray mass spectrometry); Candida tropicalis [Yokoyama 1995]
- 36600 Da (x * 36600, calculated); Candida tropicalis [Chen 2009]
- 36700 Da; Kazachstania humilis [Sim 2013]
- 37000 Da (x * 37000, SDS-PAGE); Candida tropicalis [Chen 2009]
- 37000 Da (x * 37000, wild-type and mutant enzyme Y49F, SDS-PAGE); Saccharomyces cerevisiae [Jeong 2001]
- 38000 Da; Rhizomucor pusillus [Komeda 2015]
- 39000 Da (about, recombinant enzyme, gel filtration); Thermomyces lanuginosus [Zhang 2019]
- 58000 Da (D-xylose reductase 1, D-xylose reductase 2, D-xylose reductase 3, gel filtration); Candida tropicalis [Yokoyama 1995]
- 58000 Da (gel filtration); [Candida] intermedia [Mayr 2000]
- 59000 Da (gel filtration); Rhizomucor pusillus [Komeda 2015]
- 60000 Da (gel filtration); Neurospora crassa [Rawat 1996]
- 75000 Da (recombinant His-tagged enzyme, gel filtration); Scheffersomyces stipitis [Son 2018]

pH optimum:
- use of response surface analysis for the maximization of xylose reductase activity as a function of pH and temperature. This methodology also makes it possible to determine a desirable working region where a high xylose reductase to xylitol dehydrogenase ratio can be attained; [Candida] mogii [Mayerhoff 2006]
- 5; Rhizomucor pusillus [Komeda 2015]
- 5 (sugar reduction); Saccharomyces cerevisiae [Hossain 2019]
- 6 (D-xylose reductase 1, D-xylose reductase 2); Candida tropicalis [Yokoyama 1995]
- 6 (assay at); Corynebacterium glutamicum [Kim 2010]
- 6.3 (assay at); Neurospora crassa [Rawat 1996]
- 6.5 (recombinant enzyme); Thermomyces lanuginosus [Zhang 2019]
- 6.5 (with NADH as cofactor); Scheffersomyces shehatae [Wang 2007]
- 6.5 (xylose reduction); Debaryomyces nepalensis [Malla 2020]
- 7; Debaryomyces nepalensis [Paidimuddala 2018]
- 7 (assay at); Yamadazyma tenuis, Saccharomyces cerevisiae, Candida tropicalis, [Candida] intermedia [Kratzer 2006, Jeong 2001, Chang 2018, Nidetzky 2003]
- 7 (sugar reduction assay at); Aspergillus niger [Terebieniec 2021]
- 7.2 (assay at); Meyerozyma guilliermondii, Zymomonas mobilis subsp. mobilis [Branco 2009, Agrawal 2011]
- 7.5 (assay at); [Candida] boidinii [Fan 2020]
- 8 (assay at); Rhizopus arrhizus, Scheffersomyces stipitis [Jin 2019, Son 2018]
- 9.6 (sugar alcohol oxidation assay at); Aspergillus niger [Terebieniec 2021]

pH range:
- 3.8-6.2 (50% of maximal activity at pH 3.8 and pH 6.2, sugar reduction); Saccharomyces cerevisiae [Hossain 2019]
- 4-9 (recombinant enzyme, activity range); Thermomyces lanuginosus [Zhang 2019]
- 5-10 (over 50% of maximal activity at pH 5.0-10.0, recombinant enzyme); Debaryomyces nepalensis [Malla 2020]

Temperature optimum:
- use of response surface analysis for the maximization of xylose reductase activity as a function of pH and temperature. This methodology also makes it possible to determine a desirable working region where a high xylose reductase to xylitol dehydrogenase ratio can be attained; [Candida] mogii [Mayerhoff 2006]
- 22 °C (assay at); Saccharomyces cerevisiae [Jeong 2001]
- 25 °C; Candida tropicalis [Rafiqul 2015b]
- 25 °C (assay at); Yamadazyma tenuis, Neurospora crassa, Aspergillus niger, Candida tropicalis, [Candida] intermedia [Kratzer 2006, Rawat 1996, Terebieniec 2021, Chang 2018, Nidetzky 2003]
- 30 °C (assay at); Aspergillus niger, Meyerozyma guilliermondii, Corynebacterium glutamicum, Rhizopus arrhizus, Scheffersomyces stipitis [de Groot 2005, Branco 2009, Kim 2010, Jin 2019, Son 2018]
- 30 °C (in vivo assay at); [Candida] boidinii [Fan 2020]
- 35-40 °C; Scheffersomyces shehatae [Wang 2007]
- 37 assay at; Kluyveromyces marxianus [Zhang 2013]
- 45 °C; Debaryomyces nepalensis [Paidimuddala 2018]
- 50 °C (recombinant enzyme); Thermomyces lanuginosus [Zhang 2019]
- 55 °C; Saccharomyces cerevisiae [Hossain 2019]
- 55 °C (sugar reduction); Debaryomyces nepalensis [Malla 2020]
- 65 °C; Meyerozyma guilliermondii [Sene 2001]

Temperature range:
- 30-70 °C (50% of maximal activity at 30°C and 70°C); Saccharomyces cerevisiae [Hossain 2019]
- 30-70 °C (recombinant enzyme, activity range); Thermomyces lanuginosus [Zhang 2019]
- 30-80 °C; Aspergillus niger [Terebieniec 2021]
- 40 °C (enzyme is fully active up to 40°C); Candida tropicalis [Rafiqul 2015b]

pI:
- 4.1 (D-xylose reductase 2, isoelectric focusing, pH-range: 2.5-5.0); Candida tropicalis [Yokoyama 1995]
- 4.15 (D-xylose reductase 1, isoelectric focusing, pH-range: 2.5-5.0); Candida tropicalis [Yokoyama 1995]
- 4.4 (isoelectric focusing); [Candida] intermedia [Mayr 2000]
- 5.1 (calculated); Candida tropicalis [Chen 2009]
- 6.09 (sequence calculation); Aspergillus niger [Terebieniec 2021]
- 6.5 (calculated); Kazachstania humilis [Sim 2013]

pH stability:
- alteration in both secondary and tertiary structures cause enzyme deactivation in acidic pH, while increased deactivation rates at alkaline pH are attributed to the variation of tertiary structure over time. The secondary structure of enzyme DnXR is completely affected at pH 5.0 and is retained at pH 5.5 with altered signature. Negative ellipticity values are reduced at pH 6.0 and 10.0 without alteration in secondary signatures. Overlapping spectra are obtained at pH 7.0, pH 8.0, and pH 9.0 with the highest signals. Effect of pH on thermodynamic parameters, overview; Debaryomyces nepalensis [Malla 2020]
- 3.5 (purified recombinant wild-type and engineered enzymes have a half-life of 1.2 h); Saccharomyces cerevisiae [Hossain 2019]
- 5 (purified recombinant wild-type enzyme has a half-life of 10 h, engineered enzyme Pir-XR of 30 h, and engineered enzyme XR-GPI of 30 h); Saccharomyces cerevisiae [Hossain 2019]
- 5-9 (the purified recombinant enzyme exhibits remarkable stability at pH 6 and pH 7. It retains 58.7%, 73.76%, and 45.95% activity after 30 min at pH 5.0, pH 8.0, and pH 9.0, respectively. The activity at pH 5.0 and pH 8.0 declines to 27% and 54%, respectively, after an incubation of 60 min); Thermomyces lanuginosus [Zhang 2019]
- 6 (purified recombinant wild-type enzyme has a half-life of 5 h, engineered enzyme Pir-XR of 20 h, and engineered enzyme XR-GPI of 20 h); Saccharomyces cerevisiae [Hossain 2019]
- 7 (purified recombinant wild-type enzyme has a half-life of 4 h, engineered enzyme Pir-XR of 7.5 h, and engineered enzyme XR-GPI of 12.5 h); Saccharomyces cerevisiae [Hossain 2019]
- 7 (the purified recombinant enzyme is catalytically and structurally stable at pH 7.0 with half-life of 250 min); Debaryomyces nepalensis [Malla 2020]

Thermal stability:
- standard first-order enzyme deactivation kinetics; Thermomyces lanuginosus [Zhang 2019]
- 30 °C (purified recombinant wild-type enzyme has a half-life of 60 min, engineered enzyme Pir-XR of 120 min, and engineered enzyme XR-GPI of 120 min); Saccharomyces cerevisiae [Hossain 2019]
- 30-50 °C; Aspergillus niger [Terebieniec 2021]
- 40 °C (purified recombinant wild-type enzyme has a half-life of 45 min, engineered enzyme Pir-XR of 100 min, and engineered enzyme XR-GPI of 100 min); Saccharomyces cerevisiae [Hossain 2019]
- 40-60 °C (the purified recombinant enzyme XRTL is extremely stable at 40°C and 50°C retaining 100% and 94.2% activity, respectively, after 120 min. The enzyme retains 24% activity at 60°C for 45 min, while the activity is completely lost at 70°C after 45 min. Half-lives (t1/2) of purified XRTL at 50°C, 55°C, and 60°C are 1386 min, 49.86 min, and 14.53 min, respectively); Thermomyces lanuginosus [Zhang 2019]
- 50 °C (purified recombinant wild-type enzyme has a half-life of 30 min, engineered enzyme Pir-XR of 60 min, and engineered enzyme XR-GPI of 40 min); Saccharomyces cerevisiae [Hossain 2019]
- 60 °C (1 h, D-xylose reductase 1, D-xylose reductase 2, complete loss of activity); Candida tropicalis [Yokoyama 1995]
- 7 °C (the purified recombinant enzyme is catalytically and structurally stable showing a melting temperature of 50°C); Debaryomyces nepalensis [Malla 2020]

Stability:
- 25-40°C, stable at pH 5-7 for 24 h; Candida tropicalis [Rafiqul 2015a]
- the four osmolytes, glycerol, sucrose, trehalose and sorbitol, are effective in enhancing enzyme stability by several folds at extreme pH with sorbitol being the most efficient, which increased enzyme half-life by 11fold at pH 10.0 and 8fold at pH 5.0; Debaryomyces nepalensis [Malla 2020]

Storage:
- -18°C, 4 months, activity in cell extract remains stable; [Candida] mogii [Mayerhoff 2006]
- -20°C, purified recombinant wild-type enzyme has a half-life of 36 h, engineered enzyme Pir-XR of 84 h, and engineered enzyme XR-GPI of 72 h; Saccharomyces cerevisiae [Hossain 2019]
- -80°C, 4 months of storage, retains above 95% of original activity; Candida tropicalis [Rafiqul 2015a]
- 38°C, 3 h, activity in cell extract remains stable; [Candida] mogii [Mayerhoff 2006]
- 4°C, 3 h, activity in cell extract remains stable; [Candida] mogii [Mayerhoff 2006]
- 4°C, enzyme retains activity for several months; Scheffersomyces shehatae [Wang 2007]

Crystal structure:
- construction of a 3D structural model. The favourable binding modes for both cofactors NAD(H) and NADP(H) are obtained. The cofactor binding site is composed of a hydrophilic pocket, a hydrophobic pocket as well as a linker channel between the aforementioned two pockets. The hydrophilic pocket could recognize the nicotinamide moiety of the cofactors by hydrogen bonding networks, while the hydrophobic pocket functions to position the adenine moiety of the cofactors by hydrophobic and pi-pi stacking interactions. The linker channel contains some key residues for ligand-binding, their mutation could have impact to the catalytic specificity; Scheffersomyces stipitis [Xia 2013]
- hanging-drop vapour diffusion method, to 2.91 A resolution. Unit cell belongs to space group P31 or P32, presence of four XR molecules in the asymmetric unit, with 68.0% solvent content; Candida tropicalis [Chen 2009]
- hanging-drop vapour-diffusion method. X-ray diffraction data from xylose reductase crystals at 2.91 A resolution, the unit cell belongs to space group P3(1) or P3(2). Preliminary analysis indicates the presence of four xylose reductase molecules in the asymmetric unit, with 68.0% solvent content; Candida tropicalis [Chen 2009]
- in complex with vanillin, phenol, gallic acid, furfural; Debaryomyces nepalensis [Paidimuddala 2017]
- purified enzyme in apoform and in complex with NADPH, X-ray diffraction structure determination and analysis at 1.95-2.0 A resolution, the apoform structure is determined by molecular replacement using the structure of xylose reductase from Candida tenuis (CtXR, PDB ID 1Z9A) as a search model, the structure of SsXR in complex with NADPH is determined by molecular replacement using the crystal structure of the apoform of SsXR (PDB ID 5Z6U), model building; Scheffersomyces stipitis [Son 2018]
- purified xylose reductase (DnXR) in the apoform and as a ternary complex with a NADP-DTT adduct, covalent linkage between the C4N atom of the nicotinamide ring of the cosubstrate and the S1 sulfur atom of DTT and provides the first structural evidence for a protein mediated NADP-low-molecular-mass thiol adduct, the formation of the adduct is facilitated by an in-crystallo Michael addition of the DTT thiolate to the specific conformation of bound NADPH in the active site of DnXR. Hanging drop vapor diffusion method, mixing of 0.001 ml of 15 mg/ml protein in 20 mM Tris/HCl, pH 7.5, with 0.001 ml of reservoir solution containing 24% PEG 4000, 0.1 M sodium citrate, pH 6.2, and 0.15 M ammonium acetate, 20°C, for the complex crystals, 10 mM NADPH and 10 mM DTT are added to the protein solution and a reservoir solution containing 22% PEG 3350, 0.1 M HEPES, pH 7.5, and 0.2 M ammonium sulfate is used, X-ray diffraction structure determination and analysis at 1.7-2.0 A resolution, modeling; Debaryomyces nepalensis [Paidimuddala 2018]
- the purified N309D mutant is crystallized by the hanging-drop vapour-diffusion method at 25°C. The best-diffracting crystals are grown using a well solution consisting of 2.1 M (NH4)2SO4, 100 mM sodium acetate and 100 mM sodium citrate, pH 6.4. Comparison of the 2.4 A X-ray crystal structure of mutant N309D bound to NAD+ with the previous structure of the wild-type holoenzyme reveals no major structural perturbations; Yamadazyma tenuis [Kratzer 2006]

Cloning:
- construction of Kluyveromyces marxianus strains expressing Pichia stipitis Psxyl1 genes leading to reversed cofactor specificity and ethanol and xylitol production Kluyveromyces marxianus; Kluyveromyces marxianus [Zhang 2013]
- expression in Escherichia coli; Candida tropicalis, Saccharomyces cerevisiae [Chen 2009, Jeong 2001]
- expression in Escherichia coli as a His6-tagged fusion protein; Scheffersomyces shehatae [Wang 2007]
- expression in Saccharomyces cerevisiae; Kazachstania humilis [Sim 2013]
- expression of the mutant xylulose reductase from Candida tenuis in Saccharomyces cerevisiae, co-expression with an engineered xylitol dehydrogenase, with altered cofactor specificity, from Galactocandida mastotermitis, the transformed strain shows up to 50% decreased glycerol yield without increase in ethanol during xylose fermentation, overview; Yamadazyma tenuis [Krahulec 2009]
- gene XRTL, DNA and amino acid sequence determination and analysis, recombinant enzyme expression in Pichia pastoris strain GS115 and Saccharomyces cerevisiae strain Y294 from the 19up-TEF1-XRTL-CYC-down-pAUR135 expression plasmid, subcloning in Escherichia coli strain JM109. The recombinant Saccharomyces cerevisiae strain with the XRTL gene shows 34% higher xylitol production compared to the control strain; Thermomyces lanuginosus [Zhang 2019]
- gene XYL1; Corynebacterium glutamicum [Kim 2010]
- gene Xyl1, phylogenetic analysis, recombinant expression of His6-tagged wild-type and mutant enzymes in Escherichia coli strain BL21(DE3)-T1R; Scheffersomyces stipitis [Son 2018]
- gene xyl1, recombinant expression in Escherichia coli strain BL21(DE3), coexpression with glucose dehydrogenase (GDH) gene of Bacillus cereus strain ATCC 14579; Yamadazyma tenuis [Chang 2018]
- gene xyl1, recombinant expression of the enzyme in Synechococcus elongatus strain PCC7942, functional co-expression with a xylose transporter from Escherichia coli, Ec-XylE; [Candida] boidinii [Fan 2020]
- gene xyr8, recombinant expression in Escherichia coli strain BL21(DE3), coexpression with glucose dehydrogenase (GDH) gene of Bacillus cereus strain ATCC 14579; Candida tropicalis [Chang 2018]
- gene xyrB or NRRL3_10868, phylogenetic and transcriptome analysis, phylogenetic tree, codon optimization of NRRL3_10868 and recombinant expression of His-tagged enzyme in Escherichia coli strain L21(DE3)pLysS; Aspergillus niger [Terebieniec 2021]
- gene ZMO0976, expression of His-tagged enzyme in Escherichia coli strain UT5600; Zymomonas mobilis subsp. mobilis [Agrawal 2011]
- overexpression of wild-type enzyme and mutant enzyme, with modified cofactor specificity, in Saccharomyces cerevisiae strain CEN.PK 113-7D under control of the constitutive TDH3 promoter, coexpression with xylitol dehydrogenase from Galactocandida mastotermitis, The strain harboring the xylose reductase double mutant shows 42% enhanced ethanol yield compared to the reference strain harboring wild-type xylose reductase during anaerobic bioreactor conversions of xylose. Likewise, the yields of xylitol and glycerol are decreased by 52% and 57% respectively in the xylose reductase mutant strain; Yamadazyma tenuis [Petschacher 2008]
- recombinant expression of His-tagged enzyme in Escherichia coli strain Rosetta; Debaryomyces nepalensis [Malla 2020, Paidimuddala 2018]
- recombinant expression of the enzyme, constructs prepared for: (a) binding of xylose reductase to cell wall glucan through the fusion with the Pir4 cell wall protein (Pir-XR) expressed under regulation by the GAL1 promoter, (b) binding of xylose reductase to cell wall glucan through the Ccw12 GPI domain (XR-GPI) expressed under regulation by the GAL1 promoter, (c) secretion of xylose reductase into the medium (XR) expressed under regulation by the GAL1 promoter, (d) binding of xylose reductase to cell wall glucan through the Ccw12 GPI domain (XR-GPI) expressed under regulation by the PHO5 promoter. Relative activity of XR-GPI under PHO5 promoter at different concentrations of phosphate in growth media, overview; Saccharomyces cerevisiae [Hossain 2019]
- recombinant overexpression of strictly NADPH-dependent xylose reductase with mutated strictly NADP+-dependent xylitol dehydrogenase leading to increased bioethanol production and decreased xylitol accumulation in Saccharomyces cerevisiae strain D452-2 resulting in mutant strains SK-N1 to SK-N4; Scheffersomyces stipitis [Khattab 2013]
- subcloned into the expression plasmid pET28a(+) and subsequently transformed into Escherichia coli BL21(DE3)pLysS cells for recombinant protein expression; Candida tropicalis [Chen 2009]

Purification:
- from mycelium; Rhizomucor pusillus [Komeda 2015]
- identification of the most suitable operating conditions for purification, the aqueous two-phase systems proves effective for partial purification of xylose reductase in cell-free crude extract; Debaryomyces hansenii [de Faria 2009]
- recombinant enzyme; Candida tropicalis [Chen 2009]
- recombinant enzyme from Pichia pastoris strain GS115 to homogeneity with an overall 13.77fold increase in specific activity, by ammonium sulfate fractionation, ion exchange chromatography, and gel filtration; Thermomyces lanuginosus [Zhang 2019]
- recombinant His-tagged enzyme from Escherichia coli strain L21(DE3)pLysS by nickel affinity chromatography and ultrafiltration; Aspergillus niger [Terebieniec 2021]
- recombinant His-tagged enzyme from Escherichia coli strain Rosetta; Debaryomyces nepalensis [Malla 2020]
- recombinant His-tagged enzyme from Escherichia coli strain Rosetta by nickel affinity chromatography; Debaryomyces nepalensis [Paidimuddala 2018]
- recombinant His-tagged enzyme from Escherichia coli strain UT5600 by nickel affinity chromatography; Zymomonas mobilis subsp. mobilis [Agrawal 2011]
- recombinant His6-tagged wild-type and mutant enzymes from Escherichia coli strain BL21(DE3)-T1R by nickel affinity chromatography and gel filtration; Scheffersomyces stipitis [Son 2018]
- wild-type and mutant enzyme Y49F; Saccharomyces cerevisiae [Jeong 2001]
- yeast cell extract is fractionated by biomimetic chromatography using the dye HE-3B (reactive Red 120) as pseudoaffinity ligand coupled to Sepharose CL-4B. In the second step, high-resolution anion-exchange chromatography using Mono Q yields purified isoform ALR2 in overall yield of 62%; [Candida] intermedia [Mayr 2000]

Application:
- synthesis (dual specific xylose reductase (dsXR) has an about 4fold higher specificity for NADH than NADPH. This fact could make this enzyme an interesting candidate to be used in metabolic engineering of the yeast xylose metabolism, likely in Saccharomyces cerevisiae. Increased levels of dsXR activity could contribute to an improvement of ethanol production from D-xylose by reducing the cofactor imbalance of the initial catabolic pathway); [Candida] intermedia [Nidetzky 2003]
- synthesis (expression in Phanerochaete sordida YK-624 results in increased xylitol production and markedly higher xylose reductase activities than in the wild-type strain); Phanerodontia chrysosporium [Hirabayashi 2015]
- synthesis (expression of wild-type Xyl1 or an NADH-specific mutant in Saccharomyces cerevisiae. The Xyl1 mutant decreases the biocatalyst's performance, suggesting use of the NADPH-preferring wild-type enzyme when (semi-)aerobic conditions are applied. In a bioreactor process, the best-performing strain converts 40 g/l xylose with an initial productivity of 1.16 g/l/h and a xylitol yield of 100%); Yamadazyma tenuis [Pratter 2015]
- synthesis (fermentation of mixed glucose-xylose substrates in Saccharomyces cerevisiae strains BP10001 and BP000, expressing Candida tenuis xylose reductase in mutated NADH-preferring form and NADPH-preferring wild-type form, respectively. Glucose and xylose, each at 10 g/l, are converted sequentially. The distribution of fermentation products from glucose is identical for both strains whereas when using xylose, BP10001 shows enhanced ethanol yield and decreased yields of xylitol and glycerol as compared to BP000. Increase in xylose concentration from 10 to 50 g/l results in acceleration of substrate uptake by BP10001 and reduction of the xylitol yield. In mixed substrate batches, xylose is taken up at low glucose concentrations and up to 5fold enhanced xylose uptake rate is found towards glucose depletion); Yamadazyma tenuis [Krahulec 2010]
- synthesis (in fermentation for citric acid production and xylitol accumulation by using D-xylose as the sole carbon source, a sttrain carrying mutant K274R shows a 2.8fold reduction in xylitol accumulation and 4.5fold increase in citric acid production compared to the wild-type strain); Aspergillus carbonarius [Weyda 2014]
- synthesis (overexpression of D-xylose reductase Xyl1 gene and antisense inhibition of D-xylulokinase XyiH gene result in increase in xylitol production from 22.8 mM to 24.8 mM); Trichoderma reesei [Hong 2014]
- synthesis (the enzyme is useful for xylitol bioproduction, profiles, overview); Meyerozyma guilliermondii [Branco 2009]

Enzyme: EC 1.1.1.431: D-xylose reductase (NADPH).

References:
[Mayerhoff 2006] Mayerhoff, Z.D.; Roberto, I.C.; Franco, T.T. Response surface methodology as an approach to determine the optimal activities of xylose reductase and xylitol dehydrogenase enzymes from Candida mogii (2006), Appl. Microbiol. Biotechnol., 70, 761-767.
[de Groot 2005] de Groot, M.J.; Prathumpai, W.; Visser, J.; Ruijter, G.J. Metabolic control analysis of Aspergillus niger L-arabinose catabolism (2005), Biotechnol. Prog., 21, 1610-1616.
[Chen 2009] Chen, L.C.; Huang, S.C.; Chuankhayan, P.; Chen, C.D.; Huang, Y.C.; Jeyakanthan, J.; Pang, H.F.; Men, L.C.; Chen, Y.C.; Wang, Y.K.; Liu, M.Y.; Wu, T.K.; Chen, C.J. Purification, crystallization and preliminary X-ray crystallographic analysis of xylose reductase from Candida tropicalis (2009), Acta Crystallogr. Sect. F, 65, 419-421.
[Kratzer 2006] Kratzer, R.; Leitgeb, S.; Wilson, D.K.; Nidetzky, B. Probing the substrate binding site of Candida tenuis xylose reductase (AKR2B5) with site-directed mutagenesis (2006), Biochem. J., 393, 51-58.
[Rawat 1996] Rawat, U.B.; Rao, M.B. Purification, kinetic characterization and involvement of tryptophan residue at the NADPH binding site of xylose reductase from Neurospora crassa (1996), Biochim. Biophys. Acta, 1293, 222-230.
[Krahulec 2009] Krahulec, S.; Klimacek, M.; Nidetzky, B. Engineering of a matched pair of xylose reductase and xylitol dehydrogenase for xylose fermentation by Saccharomyces cerevisiae (2009), Biotechnol. J., 4, 684-694.
[Wang 2007] Wang, X.; Fang, B.; Luo, J.; Li, W.; Zhang, L. Heterologous expression, purification, and characterization of xylose reductase from Candida shehatae (2007), Biotechnol. Lett., 29, 1409-1412.
[Branco 2009] Branco, R.; dos Santos, J.; Sarrouh, B.; Rivaldi, J.; Pessoa Jr., A.; da Silva, S. Profiles of xylose reductase, xylitol dehydrogenase and xylitol production under different oxygen transfer volumetric coefficient values (2009), J. Chem. Technol. Biotechnol., 84, 326-330.
[de Faria 2009] de Faria, J.T.; Sampaio, F.C.; Converti, A.; Passos, F.M.; Minim, V.P.; Minim, L.A. Use of response surface methodology to evaluate the extraction of Debaryomyces hansenii xylose reductase by aqueous two-phase system (2009), J. Chromatogr. B, 877, 3031-3037.
[Yokoyama 1995] Yokoyama, S.-I.; Suzuki, T.; Kawai, K.; Horitsu, H.; Takamizawa, K. Purification, characterization and structure analysis of NADPH-dependent D-xylose reductases from Candida tropicalis (1995), J. Ferment. Bioeng., 79, 217-223.
[Jeong 2001] Jeong, E.Y.; Sopher, C.; Kim, I.S.; Lee, H. Mutational study of the role of tyrosine-49 in the Saccharomyces cerevisiae xylose reductase (2001), Yeast, 18, 1081-1089.
[Kim 2010] Kim, S.; Yun, J.; Kim, S.; Seo, J.; Park, J. Production of xylitol from D-xylose and glucose with recombinant Corynebacterium glutamicum (2010), Enzyme Microb. Technol., 46, 366-371.
[Agrawal 2011] Agrawal, M.; Chen, R.R. Discovery and characterization of a xylose reductase from Zymomonas mobilis ZM4 (2011), Biotechnol. Lett., 33, 2127-2133.
[Hong 2014] Hong, Y.; Dashtban, M.; Kepka, G.; Chen, S.; Qin, W. Overexpression of D-xylose reductase (xyl 1) gene and antisense inhibition of D-xylulokinase (xyiH) gene increase xylitol production in Trichoderma reesei (2014), BioMed Res. Int., 2014, 169705.
[Weyda 2014] Weyda, I.; Luebeck, M.; Ahring, B.K.; Luebeck, P.S. Point mutation of the xylose reductase (XR) gene reduces xylitol accumulation and increases citric acid production in Aspergillus carbonarius (2014), J. Ind. Microbiol. Biotechnol., 41, 733-739.
[Rafiqul 2015a] Rafiqul, I.S.; Sakinah, A.M. Biochemical properties of xylose reductase prepared from adapted strain of Candida tropicalis (2015), Appl. Biochem. Biotechnol., 175, 387-399.
[Paidimuddala 2017] Paidimuddala, B.; Rathod, A.; Gummadi, S. Inhibition of Debaryomyces nepalensis xylose reductase by lignocellulose derived by-products (2017), Biochem. Eng. J., 121, 73-82.
[Rafiqul 2015b] Rafiqul, I.S.; Sakinah, A.M.; Zularisam, A.W. Inhibition by toxic compounds in the hemicellulosic hydrolysates on the activity of xylose reductase from Candida tropicalis (2015), Biotechnol. Lett., 37, 191-196.
[Boontham 2014] Boontham, W.; Srisuk, N.; Kokaew, K.; Treeyoung, P.; Limtong, S.; Thamchaipenet, A.; Yurimoto, H. Xylitol production by thermotolerant methylotrophic yeast Ogataea siamensis and its xylose reductase gene (XYL1) cloning (2014), Chiang Mai J. Sci., 41, 491-502.
[Komeda 2015] Komeda, H.; Yamasaki-Yashiki, S.; Hoshino, K.; Asano, Y. Identification and characterization of D-xylose reductase involved in pentose catabolism of the zygomycetous fungus Rhizomucor pusillus (2015), J. Biosci. Bioeng., 119, 57-64.
[Hirabayashi 2015] Hirabayashi, S.; Wang, J.; Kawagishi, H.; Hirai, H. Improving xylitol production through recombinant expression of xylose reductase in the white-rot fungus Phanerochaete sordida YK-624 (2015), J. Biosci. Bioeng., 120, 6-8.
[Khattab 2013] Khattab, S.M.; Saimura, M.; Kodaki, T. Boost in bioethanol production using recombinant Saccharomyces cerevisiae with mutated strictly NADPH-dependent xylose reductase and NADP+-dependent xylitol dehydrogenase (2013), J. Biotechnol., 165, 153-156.
[Sim 2013] Sim, H.S.; Park, E.H.; Kwon, S.Y.; Choi, S.K.; Lee, S.H.; Kim, M.D. Cloning of the xylose reductase gene of Candida milleri (2013), J. Microbiol. Biotechnol., 23, 984-992.
[Jin 2019] Jin, L.Q.; Xu, W.; Yang, B.; Liu, Z.Q.; Zheng, Y.G. Efficient biosynthesis of xylitol from xylose by coexpression of xylose reductase and glucose dehydrogenase in Escherichia coli (2019), Appl. Biochem. Biotechnol., 187, 1143-1157 .
[Zhang 2019] Zhang, M.; Puri, A.K.; Wang, Z.; Singh, S.; Permaul, K. A unique xylose reductase from Thermomyces lanuginosus effect of lignocellulosic substrates and inhibitors and applicability in lignocellulosic bioconversion (2019), Biores. Technol., 281, 374-381 .
[Fan 2020] Fan, E.S.; Lu, K.W.; Wen, R.C.; Shen, C.R. Photosynthetic reduction of xylose to xylitol using cyanobacteria (2020), Biotechnol. J., 15, e1900354 .
[Terebieniec 2021] Terebieniec, A.; Chroumpi, T.; Dilokpimol, A.; Aguilar-Pontes, M.V.; Maekelae, M.R.; de Vries, R.P. Characterization of D-xylose reductase, XyrB, from Aspergillus niger (2021), Biotechnol. Rep., 30, e00610 .
[Hossain 2019] Hossain, A.S.; Teparic, R.; Mrsa, V. Comparison of two models of surface display of xylose reductase in the Saccharomyces cerevisiae cell wall (2019), Enzyme Microb. Technol., 123, 8-14 .
[Malla 2020] Malla, S.; Gummadi, S.N. Counteraction of osmolytes on pH-induced unfolding of xylose reductase from Debaryomyces nepalensis NCYC 3413 (2020), Eur. Biophys. J., 49, 267-277 .
[Paidimuddala 2018] Paidimuddala, B.; Mohapatra, S.B.; Gummadi, S.N.; Manoj, N. Crystal structure of yeast xylose reductase in complex with a novel NADP-DTT adduct provides insights into substrate recognition and catalysis (2018), FEBS J., 285, 4445-4464 .
[Chang 2018] Chang, Z.; Liu, D.; Yang, Z.; Wu, J.; Zhuang, W.; Niu, H.; Ying, H. Efficient xylitol production from cornstalk hydrolysate using engineered Escherichia coli whole cells (2018), J. Agric. Food Chem., 66, 13209-13216 .
[Son 2018] Son, H.F.; Lee, S.M.; Kim, K.J. Structural insight into D-xylose utilization by xylose reductase from Scheffersomyces stipitis (2018), Sci. Rep., 8, 17442 .
[Sene 2001] Sene, L.; Felipe, M.; Silva, S.; Vitolo, M. Preliminary kinetic characterization of xylose reductase and xylitol dehydrogenase extracted from Candida guilliermondii FTI 20037 cultivated in sugarcane bagasse hydrolysate for xylitol production (2001), Appl. Biochem. Biotechnol., 91-93, 671-680 .
[Pratter 2015] Pratter, S.M.; Eixelsberger, T.; Nidetzky, B. Systematic strain construction and process development Xylitol production by Saccharomyces cerevisiae expressing Candida tenuis xylose reductase in wild-type or mutant form (2015), Biores. Technol., 198, 732-738 .
[Nidetzky 2003] Nidetzky, B.; Brueggler, K.; Kratzer, R.; Mayr, P. Multiple forms of xylose reductase in Candida intermedia comparison of their functional properties using quantitative structure-activity relationships, steady-state kinetic analysis, and pH studies (2003), J. Agric. Food Chem., 51, 7930-7935 .
[Mayr 2000] Mayr, P.; Brueggler, K.; Kulbe, K.D.; Nidetzky, B. D-Xylose metabolism by Candida intermedia isolation and characterisation of two forms of aldose reductase with different coenzyme specificities (2000), J. Chromatogr. B Biomed. Sci. Appl., 737, 195-202 .
[Zhang 2013] Zhang, B.; Li, L.; Zhang, J.; Gao, X.; Wang, D.; Hong, J. Improving ethanol and xylitol fermentation at elevated temperature through substitution of xylose reductase in Kluyveromyces marxianus (2013), J. Ind. Microbiol. Biotechnol., 40, 305-316 .
[Xia 2013] Xia, X.L.; Cong, S.; Weng, X.R.; Chen, J.H.; Wang, J.F.; Chou, K.C. Molecular simulation to investigate the cofactor specificity for Pichia stipitis xylose reductase (2013), Med. Chem., 9, 985-992 .
[Petschacher 2008] Petschacher, B.; Nidetzky, B. Altering the coenzyme preference of xylose reductase to favor utilization of NADH enhances ethanol yield from xylose in a metabolically engineered strain of Saccharomyces cerevisiae (2008), Microb. Cell Fact., 7, 0000 .
[Krahulec 2010] Krahulec, S.; Petschacher, B.; Wallner, M.; Longus, K.; Klimacek, M.; Nidetzky, B. Fermentation of mixed glucose-xylose substrates by engineered strains of Saccharomyces cerevisiae role of the coenzyme specificity of xylose reductase, and effect of glucose on xylose utilization (2010), Microb. Cell Fact., 9, 16 .